Pathway: 1-deoxy-D-xylulose 5-phosphate biosynthesis
Organism: Salmonella dublin (strain CT_02021853)

Class: Metabolic intermediate biosynthesis

Sub-pathway: 1-deoxy-D-xylulose 5-phosphate from D-glyceraldehyde 3-phosphate and pyruvate
Step 1 of 1: 1-deoxy-D-xylulose-5-phosphate synthase, gene dxs (SeD_A0463), UniProt B5FKS7, EC 2.2.1.7
  D-glyceraldehyde 3-phosphate + pyruvate + H(+) = 1-deoxy-D-xylulose 5-phosphate + CO2 [RHEA:12605]
  Cofactors: Mg(2+), thiamine diphosphate
  Function: Catalyzes the acyloin condensation reaction between C atoms 2 and 3 of pyruvate and glyceraldehyde 3-phosphate to yield 1-deoxy-D-xylulose-5-phosphate (DXP).
  Evidence for the pathway: by sequence model
